Peptidoglycan recycling in Xanthomonas oryzae pv. oryzae (strain KACC10331 / KXO85)

Class: Cell wall biogenesis

Member: Anhydro-N-acetylmuramic acid kinase, gene anmK (XOO0512), UniProt Q5H5K4, EC 2.7.1.170
  1,6-anhydro-N-acetyl-beta-muramate + ATP + H2O = N-acetyl-D-muramate 6-phosphate + ADP + H(+) [RHEA:24952]
  Evidence for the pathway: by sequence model
Member: Beta-hexosaminidase, gene nagZ (XOO1867), UniProt Q5H1Q0, EC 3.2.1.52
  Hydrolysis of terminal non-reducing N-acetyl-D-hexosamine residues in N-acetyl-beta-D-hexosaminides.
  Location: Cytoplasm
  Function: Plays a role in peptidoglycan recycling by cleaving the terminal beta-1,4-linked N-acetylglucosamine (GlcNAc) from peptide-linked peptidoglycan fragments, giving rise to free GlcNAc, anhydro-N-acetylmuramic acid and anhydro-N-acetylmuramic acid-linked peptides.
  Evidence for the pathway: by sequence model
